MNXR184265: serine-type D-Ala-D-Ala carboxypeptidase

Reaction: D-alanine + N-acetyl-muramoyl-(L-alanyl-gamma-D-glutamyl-L-lysyl-D-alanine) = N-acetyl-muramoyl-(L-alanyl-gamma-D-glutamyl-L-lysyl-D-alanyl-D-alanine) + H2O
Mass and charge balanced.
Compounds:
- D-alanine (MNXM1105731; chebi:57416), C3H7NO2, charge 0, SMILES C[C@@H]([NH3+])C(=O)[O-]
- N-acetyl-muramoyl-(L-alanyl-gamma-D-glutamyl-L-lysyl-D-alanine) (MNXM818770; metacycM:CPD-20757), C28H47N6O14, charge -1, SMILES CC(=O)N[C@H]1C(O)O[C@H](CO)[C@@H](O)[C@@H]1O[C@H](C)C(=O)N[C@@H](C)C(=O)N[C@H](CCC(=O)N[C@@H](CCCC[NH3+])C(=O)N[C@H](C)C(=O)[O-])C(=O)[O-]
- N-acetyl-muramoyl-(L-alanyl-gamma-D-glutamyl-L-lysyl-D-alanyl-D-alanine) (MNXM818769; metacycM:CPD-20756), C31H52N7O15, charge -1, SMILES CC(=O)N[C@H]1C(O)O[C@H](CO)[C@@H](O)[C@@H]1O[C@H](C)C(=O)N[C@@H](C)C(=O)N[C@H](CCC(=O)N[C@@H](CCCC[NH3+])C(=O)N[C@H](C)C(=O)N[C@H](C)C(=O)[O-])C(=O)[O-]
- H2O (WATER; mnx:WATER), H2O, charge 0, SMILES [H]O[H]
EC numbers: 3.4.16.4 (serine-type D-Ala-D-Ala carboxypeptidase)

The same reaction in each source database:
- MetaCyc RXN-19256: N-acetyl-muramoyl-(L-alanyl-gamma-D-glutamyl-L-lysyl-D-alanyl-D-alanine) + H2O <=> N-acetyl-muramoyl-(L-alanyl-gamma-D-glutamyl-L-lysyl-D-alanine) + D-alanine
- ModelSEED rxn41831: H2O + N-acetyl-muramoyl-(L-alanyl-gamma-D-glutamyl-L-lysyl-D-alanyl-D-alanine) = D-Alanine + N-acetyl-muramoyl-(L-alanyl-gamma-D-glutamyl-L-lysyl-D-alanine)
